Organism: Delftia acidovorans (strain DSM 14801 / SPH-1)

Member: UDP-3-O-acylglucosamine N-acyltransferase, gene lpxD (Daci_4938), UniProt A9BMM2, EC 2.3.1.191
  a UDP-3-O-[(3R)-3-hydroxyacyl]-alpha-D-glucosamine + a (3R)-hydroxyacyl-[ACP] = a UDP-2-N,3-O-bis[(3R)-3-hydroxyacyl]-alpha-D-glucosamine + holo-[ACP] + H(+) [RHEA:53836]
  Evidence for the pathway: by sequence model

Pathway: LPS lipid A biosynthesis (bacterial outer membrane biogenesis) in Delftia acidovorans (strain DSM 14801 / SPH-1).
